Organism: Homo sapiens
Source: DIANA-TarBase

Experimentally supported targets (80):
- AHNAK (AHNAK nucleoprotein)
- ALAD (aminolevulinate dehydratase)
- AP2B1 (adaptor related protein complex 2 subunit beta 1)
- APP (amyloid beta precursor protein)
- BLTP1 (bridge-like lipid transfer protein family member 1)
- BUB1 (BUB1 mitotic checkpoint serine/threonine kinase)
- CCN1 (cellular communication network factor 1)
- CCT4 (chaperonin containing TCP1 subunit 4)
- CDC73 (cell division cycle 73)
- CDCP1 (CUB domain containing protein 1)
- CEMIP (cell migration inducing hyaluronidase 1)
- CKAP5 (cytoskeleton associated protein 5)
- CORO1C (coronin 1C)
- CPSF2 (cleavage and polyadenylation specific factor 2)
- CPT1B (carnitine palmitoyltransferase 1B)
- CREB3L1 (cAMP responsive element binding protein 3 like 1)
- CRYBG3 (crystallin beta-gamma domain containing 3)
- CTSZ (cathepsin Z)
- EIF2AK1 (eukaryotic translation initiation factor 2 alpha kinase 1)
- EIF4G1 (eukaryotic translation initiation factor 4 gamma 1)
- ETV3 (ETS variant transcription factor 3)
- FAR1 (fatty acyl-CoA reductase 1)
- FLNA (filamin A)
- FLRT2 (fibronectin leucine rich transmembrane protein 2)
- GALNT2 (polypeptide N-acetylgalactosaminyltransferase 2)
- GGNBP2 (gametogenetin binding protein 2)
- GLUL (glutamate-ammonia ligase)
- GOLGB1 (golgin B1)
- GPX8 (glutathione peroxidase 8 (putative))
- GREM1 (gremlin 1, DAN family BMP antagonist)
- H1-2 (H1.2 linker histone, cluster member)
- H2BC12 (H2B clustered histone 12)
- H2BC5 (H2B clustered histone 5)
- H3C4 (H3 clustered histone 4)
- H4C1 (H4 clustered histone 1)
- HJURP (Holliday junction recognition protein)
- HNRNPA0 (heterogeneous nuclear ribonucleoprotein A0)
- HUWE1 (HECT, UBA and WWE domain containing E3 ubiquitin protein ligase 1)
- IFITM3 (interferon induced transmembrane protein 3)
- IGFBP4 (insulin like growth factor binding protein 4)
- ITGB1 (integrin subunit beta 1)
- KAT6A (lysine acetyltransferase 6A)
- KLF11 (KLF transcription factor 11)
- LAMTOR1 (late endosomal/lysosomal adaptor, MAPK and MTOR activator 1)
- LTBP1 (latent transforming growth factor beta binding protein 1)
- MMP2 (matrix metallopeptidase 2)
- MYH9 (myosin heavy chain 9)
- NFKB2 (nuclear factor kappa B subunit 2)
- NONO (non-POU domain containing octamer binding)
- NOTCH2 (notch receptor 2)
- NR1D2 (nuclear receptor subfamily 1 group D member 2)
- NRP1 (neuropilin 1)
- PANX1 (pannexin 1)
- PFDN5 (prefoldin subunit 5)
- PLAGL1 (PLAG1 like zinc finger 1)
- PLS3 (plastin 3)
- PPP2CB (protein phosphatase 2 catalytic subunit beta)
- PSMD2 (proteasome 26S subunit ubiquitin receptor, non-ATPase 2)
- RAI1 (retinoic acid induced 1)
- RNF217 (ring finger protein 217)
- SLC11A2 (solute carrier family 11 member 2)
- SMTN (smoothelin)
- STAT2 (signal transducer and activator of transcription 2)
- STC2 (stanniocalcin 2)
- TKT (transketolase)
- TLN1 (talin 1)
- TMTC1 (transmembrane O-mannosyltransferase targeting cadherins 1)
- TOP2A (DNA topoisomerase II alpha)
- TPX2 (TPX2 microtubule nucleation factor)
- TRAP1 (TNF receptor associated protein 1)
- TUBB6 (tubulin beta 6 class V)
- UBA1 (ubiquitin like modifier activating enzyme 1)
- USP22 (ubiquitin specific peptidase 22)
- USP36 (ubiquitin specific peptidase 36)
- WDFY1 (WD repeat and FYVE domain containing 1)
- WDR1 (WD repeat domain 1)
- ZBED4 (zinc finger BED-type containing 4)
- ZMYND8 (zinc finger MYND-type containing 8)
- ZNF217 (zinc finger protein 217)
- ZNF609 (zinc finger protein 609)

microRNA: hsa-miR-635
